talamine (cpd48322) in ModelSEED biochemistry

formula C12H26N2O8, charge 2, mass 326.346; SMILES [NH3+][C@@H]1C[C@H]([NH3+])[C@@H](O)[C@H](O[C@@H]2O[C@H](CO)[C@H](O)[C@H](O)[C@@H]2O)[C@H]1O; InChIKey UMXWTYBXHADELM-BAFSKJBISA-P

MetaCyc CPD-25590

Formed in:
- galacamine <=> talamine (rxn58868)
Consumed in:
- S-Adenosyl-L-methionine + talamine <=> S-Adenosyl-homocysteine + H+ + 3-N-methyltalamine (rxn57079)